FASTKD5
Type: protein
Organism: Homo sapiens
Identifier: Q7L8L6
Protein name: Non-canonical pre-mRNAs endonuclease FASTKD5, mitochondrial

Targets:
- FASTKD5 up-regulates Stress_granules (phenotype) (indirect). PMID 25683715
- FASTKD5 increases the expression of COX4I1 by transcriptional regulation (indirect). PMID 25683715